USO1 (SGD:S000002216)
GO-CAM causal activity model. Organism: Saccharomyces cerevisiae S288C.

Annotated activities:
- USO1 has no recorded molecular function [no data found: GO_REF:0000015]
- USO1 acts in obsolete Golgi vesicle docking [direct assay: PMID 9545229]
- USO1 acts in SNARE complex assembly [mutant phenotype: PMID 8603910]
- USO1 acts in endoplasmic reticulum to Golgi vesicle-mediated transport [mutant phenotype: PMID 8603910]
Other statements:
- USO1 (located in ER to Golgi transport vesicle membrane) [direct assay: PMID 17192843]
- USO1 (located in Golgi membrane) [direct assay: PMID 17192843]